ZBTB4: pathway-derived functional interactions
Reactome functional interaction network. Organism: Homo sapiens.

ZBTB4 is acted on by [expression control] EP300, POU2F2, TAF1.